Relations of Homo sapiens GSTT1 in HumanCyc, through Pathway Commons
These relations were computed from reaction records, so a cited paper may support only one of the underlying steps.

GSTT1 catalyses a step that follows the step catalysed by ESD [PMID 4436331]; ETHE1 [PMID 19136963, 23144459]; GSR [PMID 923580, 947404, 1569062, 3395122, 4448168, 8182750 and 21 more]; GSS [PMID 3395122, 7646467, 8182750, 8203914, 8331657, 8431482 and 18 more]; HAGH; N6AMT1 [PMID 17431481, 21193388, 23665909]; TRMT112 [PMID 21193388]; TST [PMID 25225291].